Clavulanic acid biosynthesis (pathway)

ModelSEED model template for Gram-positive bacteria, version 7. Each reaction is followed by the functional roles that bring it into a model.

L-Arginine + Glyceraldehyde3-phosphate => Phosphate + H+ + L-N2-(2-Carboxyethyl)arginine (rxn03762; conditional)
ATP + L-N2-(2-Carboxyethyl)arginine => PPi + AMP + 2 H+ + Deoxyamidinoproclavaminate (rxn03764; conditional)
O2 + 2-Oxoglutarate + Deoxyamidinoproclavaminate => CO2 + Succinate + Amidinoproclavaminate (rxn03763; conditional)
H2O + Amidinoproclavaminate <=> Urea + Proclavaminate (rxn03658; conditional)
O2 + 2-Oxoglutarate + Proclavaminate => H2O + CO2 + Succinate + Dihydroclavaminate (rxn03765; conditional)
O2 + 2-Oxoglutarate + Dihydroclavaminate => H2O + CO2 + Succinate + Clavaminate (rxn03766; conditional)
NADPH + H+ + Clavulanate-9-aldehyde <=> NADP + Clavulanate (rxn14321; gapfilling)